Data on one enzyme class from the literature (BRENDA)
Reaction: 3-(2-hydroxyphenyl)propanoate + NAD+ = 2-coumarate + NADH + H+

Natural substrates and products:
- 2-coumarate + NADH -> melilotate + NAD+; Arthrobacter sp. [Levy 1964]

Substrates and products:
- 2,4-dihydroxycinnamic acid + NADH -> ? (1.6% of activity with 2-coumarate); Arthrobacter sp. [Levy 1964]
- 2-coumarate + NADH => melilotate + NAD+; Arthrobacter sp. [Levy 1964]
- 4-coumarate + NADH -> ? (1.4% of activity with 2-coumarate); Arthrobacter sp. [Levy 1964]

Cofactors:
- NAD+; Arthrobacter sp. [Levy 1964]

Inhibitors (-):
- iodoacetate (3.3 mM, 29% inhibition); Arthrobacter sp. [Levy 1964]
- N-ethylmaleimide (3.0 mM, 63% inhibition); Arthrobacter sp. [Levy 1964]
- p-chloromercuribenzoate (3.0 mM, 100% inhibition, 0.33 mM, 37% inhibition); Arthrobacter sp. [Levy 1964]

KM:
- 0.0173 mM for o-coumarate; Arthrobacter sp. [Levy 1964]

Specific activity:
- 0.56 µmol/min/mg; Arthrobacter sp. [Levy 1964]

pH optimum:
- 6.8-8.5 (o-coumarate + NADH); Arthrobacter sp. [Levy 1964]

Storage:
- 1 week, -20°C; Arthrobacter sp. [Levy 1964]

Purification:
- partially; Arthrobacter sp. [Levy 1964]

Enzyme: EC 1.3.1.11: 2-coumarate reductase.
Class: Oxidoreductases > Acting on the CH-CH group of donors > With NAD+ or NADP+ as acceptor
Synonyms: melilotate dehydrogenase
KEGG pathways: Microbial metabolism in diverse environments; Phenylalanine metabolism
Protein:
- Arthrobacter sp. [Levy 1964]

References:
[Levy 1964] Levy, C.C.; Weinstein, G.D. The metabolism of coumarin by a microorganism. II. The reduction of o-coumaric acid to melilotic acid (1964), Biochemistry, 3, 1944-1947.